phosphate acquisition II

Organism: Mus musculus
Source: MouseCyc (gene list; steps from MetaCyc)

Identifier: PWY-6355

Genes (20): Acp2, Acp6, Acp3, Acp5, Acp1, Pxylp1, Acp7, Prdx6, Mpo, Epx, Cat, Prdx6b, Plppr4, Prdx1, Kif9, Abca7, Lpo, Tpo, Bricd5, Pxdn
